MIBiG BGC0000822: rebeccamycin

Organism: Lechevalieria aerocolonigenes (NCBI taxon 68170)
Biosynthetic class: other ('Alkaloid')
Locus: AJ414559.1. Evidence linking the locus to the compound: Heterologous expression
Annotation: completeness complete, quality questionable, entry retired (Duplicate of BGC0000821).

Compounds
- rebeccamycin: C27H21Cl2N3O7, 569.0757 Da; SMILES CO[C@@H]1[C@H](O[C@H]([C@@H]([C@H]1O)O)N2C3=C(C=CC=C3Cl)C4=C5C(=C6C7=C(C(=CC=C7)Cl)NC6=C42)C(=O)NC5=O)CO; bioactivity: cytotoxic

Genes, in cluster order
- CAC93707.1: hypothetical protein
- CAC93708.1: putative regulatory protein. predicted role: regulatory
- CAC93709.1: hypothetical protein
- CAC93710.2: putative secreted esterase
- CAC93711.1: hypothetical protein
- CAC93712.1: hypothetical protein
- rebG (CAC93713.1): putative glycosyltransferase. predicted role: biosynthetic, additional; domains MGT
- rebO (CAC93714.1): putative L-tryptophan oxidase
- rebD (CAC93715.1): hypothetical protein. predicted role: biosynthetic; domains indsynth
- rebC (CAC93716.1): putative monooxygenase. predicted role: biosynthetic, additional
- rebP (CAC93717.1): putative P450 protein. predicted role: biosynthetic, additional; domains p450
- rebM (CAC93718.1): putative methyltransferase. predicted role: biosynthetic, additional; domain order oMT
- rebR (CAC93719.1): putative regulatory protein. predicted role: regulatory
- rebF (CAC93720.1): putative flavin reductase. predicted role: biosynthetic, additional
- rebU (CAC93721.1): putative integral membrane transporter. predicted role: transport
- rebH (CAC93722.1): putative tryptophan halogenase. predicted role: biosynthetic, additional; domains Trp_halogenase
- rebT (CAC93723.1): putative integral membrane transporter. predicted role: transport
- CAC93724.1: putative regulatory protein

References: PMID 11983340

See also: BGC0000821